Organism: Homo sapiens

Regulation collected from pathway and interaction resources:
1. Binding partners, no direction known: OIP5 [HuRI, IntAct; PMID 32296183]; SYCE1 [HuRI, IntAct; PMID 32296183]; USH1G [HuRI, IntAct; PMID 32296183]

Intercellular roles and location: intracellular

Target: FAM161B
Identifier: Q96MY7
Protein name: Protein FAM161B